Binding, Thiol/seleno-proteins involved in protection against oxidative stress
Key event 1487, AOP-Wiki

Level of organisation: Molecular
Organ: brain
Downstream events: Decreased protection against oxidative stress
Taxa (evidence): rat, mouse, zebra fish, human, Gallus gallus
Life stages: During brain development (high)
Sex: Female (high), Male (high)

Part of:
- Binding of electrophilic chemicals to SH(thiol)-group of proteins and /or to seleno-proteins involved in protection against oxidative stress during brain development leads to impairment of learning and memory (AOP 17, as molecular initiating event)
- Binding of electrophilic chemicals to SH(thiol)-group of proteins and /or to seleno-proteins involved in protection against oxidative stress leads to chronic kidney disease (AOP 284, as molecular initiating event)

How it works:
In the brain, thiol (SH)- and seleno-containing proteins involved in protection against oxidative stress are mainly located in mitochondria and in the cytoplasm of the different neural cell types (Comini, 2016; Hoppe et al. 2008; Barbosa et al. 2017; Zhu et al. 2017). The main SH-containing peptide involved in protection against oxidative stress is Glutathione (GSH), a tripeptide acting as a cofactor for the enzyme peroxidase and thus serving as an indirect antioxidant donating the electrons necessary for its decomposition of H2O2. The seleno-containing proteins of interest are: (i) the Glutathione Peroxidase (GPx) family, involved in detoxification of hydroperoxides; (ii) the Thioredoxin Reductase (TrxR) family, involved in the regeneration of reduced thioredoxin (Pillai et al., 2014; ), and the less studied SelH, K, S, R, W, and P selenoproteins (Pisoschi and Pop, 2015, Reeves and Hoffmann, 2009). Binding of chemicals to these proteins induces either their inactivation or favor their degradation (Farina et al. 2009; Zemolin et al. 2012). Of particular importance, the GSH/GPx and thioredoxin (Trx)/TrxR systems are the two main redox regulators of mammalian cells and the disruption of their activities can compromise cell viability (Ren et al. 2016).

How it is measured or detected:
- Binding of Hg to thiol groups was analyzed by multiple collector inductively coupled plasma mass spectometry (Wiederhold et al., 2010).
- The binding affinity of methylmercury by various selenium-containing lingands was investigated by proton magnetic resonance spectometry (Sugiura et al., 1978; Arnold et al., 1986).
- A methylene blue-mediated enzyme biosensor was developed for the detection of mercury-glutathione complex. The biosensor was the enzyme horseradish peroxidase. The binding site of HgCl2 with the enzyme was a cysteine residue-SH (Han et al., 2001).
- A photometric method to quantify GSH loss after reactio with organic electrophiles has also been reported (Böhme et al., 2009).
- Binding of mercuric chloride to GSH was measured by high performance liquid chromatography (HPLC)-ultraviolet (UV) detection, HPLC-inductively coupled mass spectometry and HPLC-electrospray ionization mass spectometry (Qiao et al., 2017).
- Carvalho et al. (2011) determined the binding of MeHg or Hg2+ with purified Thioredoxin Reductase using mass spectrometry. The liquid chromatography was not applied because they have used a pure chemical system, i.e, without living cells.
- Mass spectra analysis allowed to measure the binding of mercury chloride and methylmercury to proteins of the mamallian thioredixin system, thioredoxin reductase (Trx) and thioredoxin (Trx), and of the glutaredoxin system, glutathione reductase (GR) and glutaredoxin (Grx) (Carvahlo et al., 2008)
- The methodology to detect acrylamide-cysteine adducts has been performed by liquid chromatography coupled to tandem mass spectrometry (Martyniuk et al. 2013). In this paper the authors dected by using a shotgun proteomic approach a total of 15,243 peptides in ACR-exposed N27 cells. And from those 15,243 peptides, 103 peptides (from 100 different proteins) contained acrylamide-cysteine adducts.

Taxonomic applicability:
Due to the ubiquitous distribution of the SH-/ and seleno-proteins involved in protection against oxidative stress and inview of the strong affinity of MeHg and Hg2+ for thiolate and selenolate groups the binding of MeHg and Hg2+ to thiol and selenol groups is expected to occur in the living cells of all taxonomic groups found in the biosphere.The conservation of these effects across different vertebrate species indicates that thiol- and selenol-containing proteins (particularly, TrxR and GPx) can also be important targets of electrophilic forms of Hg(EpHg+ or MeHg and Hg2+) toxicity in fish and birds (Heinz, 1979; Carvalho et al. 2008b; Heinz et al. 2009; Xu et al.2012, 2016). The disruption of the Trx and GSH systems by MeHg and Hg2+have been demonstrated in zebra-sea breams (Branco et al. 2011; 2012a,b) and salmon (Salmo salar, Bernstssen et al. 2003). MeHg can also interfere with the Trx and GSH systems in zebrafish (Yang et al. 2007; Cambier et al. 2012).

References:
Arnold, A.P.,K.-S. Tan, D.L. Rabenstein (1986), Nuclear Magnetic Resonance Studies of the Solution Chemistry of Metal Complexes. 23. Complexation of Methylmercury by Selenohydryl-Containing Amino Acids and Related Molecules. Inorganic Chemistry, 25 (14), pp. 2433-2437.
Barbosa, N.V., et al. (2017), Organoselenium compounds as mimics of selenoproteins and thiol modifier agents (2017) Metallomics, 9 (12), pp. 1703-1734.
Boehme, A. et al. (2009), Kinetic gluthathione chemoassay to quantify thiol reactivity of organic electrophiles – Application to a, b-unsaturated ketones, acrylates, and propiolates. Chem. Res. Toxicol. 22(4): 742-50. doi: 10.1021/tx800492x.
Berntssen, M.H, A. Aatland, R.D. Handy (2003), Chronic dietary mercury exposure causes oxidative stress, brain lesions, and altered behaviour in Atlantic salmon (Salmo salar) parr. Aquatic Toxicology. 65, pp.55-72.
Branco V. et al. (2011), Inhibition of the thioredoxin system in the brain and liver of zebra-seabreams exposed to waterborne methylmercury. Toxicology and applied pharmacology. 251(2), pp. 95-103.
Branco, V. et al. (2012a), Mercury and selenium interaction in vivo: on thioredoxin reductase and glutathione peroxidase.Free Radical in Biology and Medicine, 52(4): 781-793.
Branco, V., et al. (2012b), Biomarkers of adverse response to mercury: histopathology versus thioredoxin reductase activity. Journal of Biomedicine and Biotechnology, 2012:359879. doi: 10.1155/2012/359879.
Branco, V, (2014), Mitochondrial thioredoxin reductase inhibition, selenium status, and Nrf-2 activation are determinant factors modulating the toxicity of mercury compounds. Free Radical Biology and Medicine 73: 95-105.
Branco, V. et al. (2017), Impaired cross-talk between the thioredoxin and glutathione systems is related to ASK-1 mediated apoptosis in neuronal cells exposed to mercury. Redox Biol 13, 278-287.
Carvalho, C.M. et al. (2008a) Inhibition of the human thioredoxin system. A molecular mechanism of mercury toxicity. J Biol Chem 283, 11913-11923.
Carvalho, M.C. et al. (2008b); Behavioral, morphological, and biochemical changes after in ovo exposure to methylmercury in chicks. Toxicological sciences, 106(1), pp.180-185.
Carvalho, C.M.L. et al. (2011), Effects of selenite and chelating agents on mammalian thioredoxin reductase inhibited by mercury: Implications for treatment of mercury poisoning . FASEB Journal, 25 (1), pp. 370-381.
Cambier S., et al. (2012), Effects of dietary methylmercury on the zebrafish brain: histological, mitochondrial, and gene transcription analyses. Biometals. 25(1):165-180.
Chehimi L, et al. (2012), Chronic exposure to mercuric chloride during gestation affects sensorimotor development and later behaviour in rats. Behav. Brain Res. 234:43–50. https:// doi.org/10.1016/j.bbr.2012.06.005
Cheng JP, Yang YC, Hu WX, Yang L, Wang WH, Jia JP, Lin XY(2005) Effect of methylmercury on some neurotransmitters and oxidative damage of rats. J Environ Sci (China) 17:469-473.
Comini, M.A., (2016), Measurement and meaning of cellular thiol: disufhide redox status. Free Radical Research, 50(2):246-271.
Dalla Corte CL, Wagner C, Sudati JH, Comparsi B, Leite GO, Busanello A, Soares FAA, Aschner M, Rocha JBT.(2013) Effects of diphenyl diselenide on methylmercury toxicity in rats. BioMed Res Int 983821, doi: 10.1155/2013/983821.
Dórea JG, Farina M, Rocha JBT. Toxicity of ethylmercury (and Thimerosal): A comparison with methylmercury. J Appl Toxicol 33:700-711, 2013.
Farina, M. et al. (2009) Probucol increases glutathione peroxidase-1 activity and displays long-lasting protection against methylmercury toxicity in cerebellar granule cells. Toxicological Sciences 112, 416-426.
Farina, M. et al. (2011) Oxidative stress in MeHg-induced neurotoxicity. Toxicol Appl Pharmacol 256, 405-417.
Farina M. , Aschner M., Rocha J.B. (2017),The catecholaminergic neurotransmitter system in methylmercury-Induced neurotoxicity. In Advances in Neurotoxicology (Vol. 1, pp. 47-81). Academic Press.
Flohé, L., W.A. Günzler (1984), Assays of Glutathione Peroxidase. Methods in Enzymology, 105 : 114-120.
Franciscato, C., (2009), ZnCl2 exposure protects against behavioral and acetylcholinesterase changes induced by HgCl2. Int. J. Dev. Neurosci. 27:459–468. https://doi.org/10.1016/j. ijdevneu.2009.05.002
Franco, J.L., (2009), Methylmercury neurotoxicity is associated with inhibition of the antioxidant enzyme glutathione peroxidase.Free Radical Biology and Medicine, 47 (4), pp. 449-457.
George, G.N., et al. (2008) Chemical forms of mercury and selenium in fish following digestion with simulated gastric fluid. Chemical Research in Toxicology, 21 (11), pp. 2106-2110.
Glaser V, Leipnitz G, Straliotto MR, Oliveira J, dos Santos VV, Wannmacher CMD, de Bem AF, Rocha JBT, Farina M, Latini A. Oxidative stress-mediated inhibition of brain creatine kinase activity by methylmercury. NeuroToxicology 31:454-460, 2010b.
Glaser V, Moritz B, Schmitz A, Dafré AL, Nazari EM, Müller YM, Feksa L, Straliottoa MR, de Bem AF, Farina M, Rocha JBT. Protective effects of diphenyl diselenide in a mouse model of brain toxicity. Chem-Biol Interac 206:18-26, 2013.
Go, Y.M., D.P. Jones (2014), Redox biology: interface of the exposome with the proteome, epigenome and genome. Redox Biology, 2:358-60.
Go, Y.M., et al. (2013). Selective targeting of the cysteine proteome by thioredoxin and glutathione redox systems. Molecular Cell Proteomics. 12(11): 3285-3296.
Han S, Zhu M, Yuan Z, Li X (2001) A methylene blue-mediated enzyme electrode for the determination of trace mercury (II), mercury (I), methylmercury, and mercury-glutathione complex. Biosensors & Bioelectronics. 16 : 9-16.
Holmgren, A., M. Björnstedt (1995), Thioredoxin and thioredoxin reductase. Methods in Enzymolozy, 252: 199-208.
Heinz, G.H., (2009), Species differences in the sensitivity of avian embryos to methylmercury. Archives of Environmental Contamination and Toxicology, 56(1) : pp.129-138.
Heinz, G.H., (1979), Methylmercury: reproductive and behavioral effects on three generations of mallard ducks. The Journal of Wildlife Management, pp.394-401.
Hoppe, B., et al (2008), Biochemical analysis of selenoprotein expression in brain cell lines and in distinct brain regions. Cell and Tissue Research, 332 (3), pp. 403-414.
Jones, D.P. (2015), Redox theory of aging. Redox Biology, 5: 71-79. Liem-Nguyen V, (2017), Thermodynamic stability of mercury(II) complexes formed with environmentally relevant low-molecular-mass thiols studied by competing ligand exchange and density functional theory. Environ. Chem.14:243-253, 2017.
Li, Y., Shi, W., Li, Y., Zhou, Y., Hu, X., Song, C., Ma, H., Wang, C., Li, Y. Neuroprotective effects of chlorogenic acid against apoptosis of PC12 cells induced by methylmercury (2008) Environmental Toxicology and Pharmacology, 26 (1), pp. 13-21.al. 1990 neuroblastoma gpx
Liem-Nguyen V, Skyllberg U, Nam K, Björn E. Thermodynamic stability of mercury(II) complexes formed with environmentally relevant low-molecular-mass thiols studied by competing ligand exchange and density functional theory. Environ Chem 14:243-253, 2017.
Malagutti, K.S., da Silva, A.P., Braga, H.C., Mitozo, P.A., Soares dos Santos, A.R., Dafre, A.L., de Bem, A.F., Farina, M. 17β-estradiol decreases methylmercury-induced neurotoxicity in male mice (2009) Environmental Toxicology and Pharmacology, 27 (2), pp. 293-297.
Martyniuk, C. J., Feswick, A., Fang, B., Koomen, J. M., Barber, D. S., Gavin, T., & LoPachin, R. M. (2013). Protein targets of acrylamide adduct formation in cultured rat dopaminergic cells. Toxicology letters, 219(3), 279-287.
Meinerz, DF, et al. (2017) . Diphenyl diselenide protects against methylmercury-induced inhibition of thioredoxin reductase and glutathione peroxidase in human neuroblastoma cells: a comparison with ebselen. Journal of Applied Toxicology 37(9):1073-1081. doi: 10.1002/jat.3458.
Mello-Carpes, P.B. et al. (2013), Chronic exposure to low mercury chloride concentration induces object recognition and aversive memories deficits in rats. Int J Dev Neurosci 31:468–472.
Mori N, Yasutake A, Hirayama K. Comparative study of activities in reactive oxygen species production/defense system in mitochondria of rat brain and liver, and their susceptibility to methylmercury toxicity. Archives of toxicology. 2007 Nov 1;81(11):769-76.
Mousavi A. (2011), Predicting mercury(II) binding by organic ligands: A chemical model of therapeutic and environmental interests. Environ Forensics 12:327–332.
Oliveira CS., et al. (2017)Chemical Speciation of Selenium and Mercury as Determinant of Their Neurotoxicity. Advances in Neurobiology 18:53-83. doi: 10.1007/978-3-319-60189-2_4.
Pillai, R., J.H.Uyehara-Lock, F.P. Bellinger (2014), Selenium and selenoprotein function in brain disorders. IUBMB Life, 66(4): 229-39. doi: 10.1002/iub.1262.
Pisoschi, A.M., Pop, A. (2015) The role of antioxidants in the chemistry of oxidative stress: A review. Eur J Med. Chem. 97, 55-74.
Peixoto, N.C., et al. (2007), Behavioral alterations induced by HgCl2 depend on the postnatal period of exposure. Int. J. Dev. Neurosc.i 25:39–46
Qiao Y, Huang X, Chen B, He M, Hu B 2017. In vitro study on antagonism mechanism of glutathione, sodium selenite and mercuric chloride. Talanta 171 : 262-269.
Rabenstein, D.L. (1978a), The chemistry of methylmercury toxicology. Journal of Chemical Education 54: 292-296.
Rabenstein, D.L. (1978b), The Aqueous Solution Chemistry of Methylmercury and Its Complexes.Accounts of Chemical Research, 11 (3), pp. 100-107.
Rabenstein, D.L., A.P. Arnold, R.D. Guy, (1986), 1H-NMR study of the removal of methylmercury from intact erythrocytes by sulfhydryl compounds.Journal of Inorganic Biochemistry, 28 (2-3), pp. 279-287.
Rabenstein, D.L., J. Bravo (1987), Nuclear Magnetic Resonance Studies of the Solution Chemistry of Metal Complexes: 24: Arylmercury(II) Complexes of Sulfhydryl-Containing Ligands.Inorganic Chemistry, 26 (17), pp. 2784-2787.
Rabenstein, D.L., M.T. Fairhurst (1975), Nuclear Magnetic Resonance Studies of the Solution Chemistry of Metal Complexes. XI. Binding of Methylmercury by Sulfhydryl-Containing Amino Acids and by Glutathione.Journal of the American Chemical Society, 97 (8), pp. 2086-2092.
Rabenstein, D.L., R.S. Reid (1984), Nuclear Magnetic Resonance Studies of the Solution Chemistry of Metal Complexes. 20. Ligand-Exchange Kinetics of Methylmercury(II)-Thiol Complexes.Inorganic Chemistry, 23 (9), pp. 1246-1250.
Rabenstein, D.L., R.S. Reid, A.A. Isab (1983) 1H nmr study of the effectiveness of various thiols for removal of methylmercury from hemolyzed erythrocytes.Journal of Inorganic Biochemistry, 18 (3), pp. 241-251.
Reid, R.S., D.L. Rabenstein (1982), Nuclear Magnetic Resonance Studies of the Solution Chemistry of Metal Complexes. 19. Formation Constants for the Complexation of Methylmercury by Glutathione, Ergothioneine, and Hemoglobin. Journal of the American Chemical Society, 104 (24), pp. 6733-6737.
Reeves, M.A., Hoffmann, P.R. (2009) The human selenoproteome: recent insights into functions and regulation. Cell Mol Life Sci 66, 2457-2478.
Ren X, Zou L, Zhang X, Branco V, Wang J, Carvalho C, Holmgren A, Lu J. Redox Signaling Mediated by Thioredoxin and Glutathione Systems in the Central Nervous System. Antioxid Redox Signal. 2017 Nov 1;27(13):989-1010. doi: 10.1089/ars.2016.6925.
Ruszkiewicz, J.A. et al. (2016), Sex-and structure-specific differences in antioxidant responses to methylmercury during early development. Neurotoxicology, 56, pp.118-126.
Sorg, O., (1998), Increased vulnerability of neurones and glial cells to low concentrations of methylmercury in a prooxidant situation. Acta Neuropathologica, 96 (6), pp. 621-627.
Stricks, W., I.M. Kolthoff (1953), Reactions between mercuric mercury and cysteine and glutathione. Apparent dissociation constants, heats and entropies of formation of various forms of mercuric mercaptocysteine and -glutathione. J Am Chem Soc 75:5673-5681, 1953.
Stringari, J. (2008), Prenatal methylmercury exposure hampers glutathione antioxidant system ontogenesis and causes long-lasting oxidative stress in the mouse brain.Toxicology and Applied Pharmacology, 227 (1), pp. 147-154.
Sugiura, Y., et al.(1976), Selenium protection against mercury toxicity. Binding of methylmercury by the selenohydryl-containing ligand. Journal of the American Chemical Society, 98:2339–2341.
Sugiura Y, Tamai Y, Tanaka H. (1978) Selenium protection against mercury toxicity : high binding affinity of methylmercury by selenium-containing ligands in comparison with sulfur-containing ligands. Bioinorg. Chem. 9 :167-180.
Wagner, C.et al. (2010), In vivo and in vitro inhibition of mice thioredoxin reductase by methylmercury . BioMetals, 23 (6), pp. 1171-1177.
Wiederhold JG, Cramer CJ, Daniel K, Infante I, Bourdon B, Kretzschmar R. (2010) Equilibrium mercury isotope fractionation between dissolved Hg(II) species and thiol-bound Hg. Environ Sci Technol. 44 :4191-7. Doi : 10.1021/es100205t.
Yang, L. (2007), Transcriptional profiling reveals barcode-like toxicogenomic responses in the zebrafish embryo. Genome biology. 8(10):R227.
Xu, X., (2012), Developmental methylmercury exposure affects avoidance learning outcomes in adult zebrafish. Journal of Toxicology and Environmental Health Sciences, 4, no. 5 (2012): 85-91.
Xu X, et al (2016), Trans-generational transmission of neurobehavioral impairments produced by developmental methylmercury exposure in zebrafish (Danio rerio). Neurotoxicology and Teratology, 53:19-23.
Zemolin, A.P.P.,et al. (2012), Evidences for a role of glutathione peroxidase 4 (GPx4) in Methylmercury induced neurotoxicity in vivo. Toxicology, 302 (1), pp. 60-67.
Zhu, S.-Y., et al. (2017), Biochemical characterization of the selenoproteome in Gallus gallus via bioinformatics analysis: structure-function relationships and interactions of binding molecules.Metallomics, 9 (2), pp. 124-131.